Organism: Mus musculus
Source: PhosphoSitePlus kinase-substrate dataset
Notation: residue and position, then seven residues on each side, with modifiable residues in lower case

Substrates (1):
- Tsks (testis-specific serine kinase substrate): S281 GCSGPPGsPEEPPRQ in TSKS (in vitro)

Kinase: Tssk2 (testis-specific serine kinase 2)
